EC 5.6.2.3: DNA 5'-3' helicase

Other names: 5' to 3' DNA helicase; replication fork helicase; replicative DNA helicase
Class: Isomerases (EC 5.-.-.-) > Isomerases altering macromolecular conformation (EC 5.6.-.-) > Enzymes altering nucleic acid conformation (EC 5.6.2.-)
Reaction catalysed:
- Couples ATP hydrolysis with the unwinding of duplex DNA at the replication fork by translocating in the 5'-3' direction
Rhea reactions: ATP + H2O = ADP + phosphate + H(+) (RHEA:13065)
Comments:
- Helicases are motor proteins that can transiently catalyze the unwinding of energetically stable duplex DNA or RNA molecules by using ATP hydrolysis as the source of energy.
- DNA helicases unwind duplex DNA and are involved in replication, repair, recombination, transcription, pre-rRNA processing, and translation initiation.
- The best studied DNA 5'-3' helicases are those associated with replication of the chromosome.
- The activity of the prokaryotic replicative helicase (DnaB) is often stimulated by DNA polymerase III.
- As the lagging ssDNA is created, it becomes coated with single-stranded DNA binding protein (SSB).
- Once every 500-2000 nucleotides, primase is stimulated by DnaB helicase to synthesize a primer at the replication fork.
- This primer is elongated by the lagging strand half of DNA polymerase III holoenzyme.
Cofactors recorded on its proteins: [4Fe-4S] cluster (65), Mg(2+) (54), Zn(2+) (12), a divalent metal cation (2), Mn(2+) (2), [2Fe-2S] cluster (1)

Swiss-Prot proteins (188 in 101 organisms):
- Arabidopsis thaliana (Mouse-ear cress): XPD (Q8W4M7), JHS1 (A0A1P8ASY1), UPF1 (Q9FJR0), At1g30680 (B5X582)
- Aspergillus clavatus (strain ATCC 1007 / CBS 513.65 / DSM 816 / NCTC 3887 / NRRL 1 / QM 1276 / 107): chl1 (A1CJ34)
- Aspergillus fischeri (strain ATCC 1020 / DSM 3700 / CBS 544.65 / FGSC A1164 / JCM 1740 / NRRL 181 / WB 181) (Neosartorya fischeri): chl1 (A1D8E4)
- Aspergillus fumigatus (strain ATCC MYA-4609 / CBS 101355 / FGSC A1100 / Af293) (Neosartorya fumigata): chl1 (Q4WWE9)
- Aspergillus nidulans (strain FGSC A4 / ATCC 38163 / CBS 112.46 / NRRL 194 / M139) (Emericella nidulans): pif1 (Q5AXT5)
- Aspergillus niger (strain ATCC MYA-4892 / CBS 513.88 / FGSC A1513): chl1 (A2QY22)
- Aspergillus oryzae (strain ATCC 42149 / RIB 40) (Yellow koji mold): chl1 (Q2U587)
- Bacillus subtilis (strain 168): dnaC (P37469), recD2 (O34481), ypvA (P50831)
- Bdellovibrio bacteriovorus (strain ATCC 15356 / DSM 50701 / NCIMB 9529 / HD100): pif1 (Q6MHJ5)
- Bos taurus (Bovine): DNA2 (E1BMP7), ERCC2 (A6QLJ0)
- Buchnera aphidicola subsp. Acyrthosiphon pisum (strain APS) (Acyrthosiphon pisum symbiotic bacterium): dnaB (P57611), recD (P57530)
- Buchnera aphidicola subsp. Baizongia pistaciae (strain Bp): dnaB (Q89A52), recD (Q89AB2)
- Buchnera aphidicola subsp. Schizaphis graminum (strain Sg): dnaB (Q8K932), recD (Q8K9A8)
- Caenorhabditis elegans: chl-1 (Q21489), smg-2 (O76512)
- Campylobacter jejuni subsp. jejuni serotype O:2 (strain ATCC 700819 / NCTC 11168): pif1 (Q0P9V4)
- Candida albicans (strain SC5314 / ATCC MYA-2876) (Yeast): CHL1 (Q5AD67), PIF1 (Q59RQ0)
- Candida glabrata (strain ATCC 2001 / BCRC 20586 / JCM 3761 / NBRC 0622 / NRRL Y-65 / CBS 138) (Yeast) (Nakaseomyces glabratus): CHL1 (Q6FKT4)
- Chlamydia muridarum (strain MoPn / Nigg): TC_A03 (Q46437)
- Chlamydia psittaci (Chlamydophila psittaci): Q46259
- Chlamydia trachomatis: P0CE16
- Chlamydia trachomatis serovar L2 (strain ATCC VR-902B / DSM 19102 / 434/Bu): pL2-03 (B0BCM3)
- Coccidioides immitis (strain RS) (Valley fever fungus): CHL1 (Q1E5T3)
- Cricetulus griseus (Chinese hamster) (Cricetulus barabensis griseus): ERCC2 (Q60452)
- Danio rerio (Zebrafish) (Brachydanio rerio): ddx11 (F1R345), pif1 (Q7ZV90), upf1 (F1RCY6)
- Debaryomyces hansenii (strain ATCC 36239 / CBS 767 / BCRC 21394 / JCM 1990 / NBRC 0083 / IGC 2968) (Yeast) (Torulaspora hansenii): CHL1 (Q6BZD9)
- Deinococcus radiodurans (strain ATCC 13939 / DSM 20539 / JCM 16871 / CCUG 27074 / LMG 4051 / NBRC 15346 / NCIMB 9279 / VKM B-1422 / R1): recD2 (Q9RT63)
- Dictyostelium discoideum (Social amoeba): repD (Q55G81), upf1 (Q54I89)
- Drosophila melanogaster (Fruit fly): mtDNA-helicase (Q9VL76), Upf1 (Q9VYS3)
- Enterobacteria phage T3 (Bacteriophage T3): 4 (P20315)
- Enterobacteria phage T4 (Bacteriophage T4): dda (P32270)
- Eremothecium gossypii (strain ATCC 10895 / CBS 109.51 / FGSC 9923 / NRRL Y-1056) (Yeast) (Ashbya gossypii): CHL1 (Q750G3)
- Escherichia coli: traI (P22706), traI (Q6TDU5)
- Escherichia coli (strain K12): dinG (P27296), dnaB (P0ACB0), recD (P04993), traI (P14565), yoaA (P76257)
- Escherichia coli O157:H7: dinG (Q8X7X9), dnaB (Q8X5V3)
- Escherichia coli O6:H1 (strain CFT073 / ATCC 700928 / UPEC): dinG (Q8FJN1), dnaB (Q8FB22)
- Escherichia phage T7 (Bacteriophage T7): 4 (P03692)
- Gallus gallus (Chicken): DNA2 (Q5ZKG3), BRIP1 (Q3YK19), TWNK (Q5ZIW1)
- Geobacillus stearothermophilus (Bacillus stearothermophilus): dnaB (Q9X4C9)
- Guillardia theta (Cryptophyte) (Cryptomonas phi): dnaB (O78411)
- Haemophilus influenzae (strain ATCC 51907 / DSM 11121 / KW20 / Rd): dnaB (P45256), recD (P45158), yoaA (P44680)
- Helicobacter pylori (strain ATCC 700392 / 26695) (Campylobacter pylori): dnaB (O25916)
- Helicobacter pylori (strain J99 / ATCC 700824) (Campylobacter pylori J99): dnaB (Q9ZJM5)
- Homo sapiens (Human): DDX11 (Q96FC9), DNA2 (P51530), ERCC2 (P18074), BRIP1 (Q9BX63), HELB (Q8NG08), TWNK (Q96RR1), PIF1 (Q9H611), UPF1 (Q92900), SETX (Q7Z333), IGHMBP2 (P38935), ZGRF1 (Q86YA3)
- Kluyveromyces lactis (strain ATCC 8585 / CBS 2359 / DSM 70799 / NBRC 1267 / NRRL Y-1140 / WM37) (Yeast) (Candida sphaerica): CHL1 (Q6CIF0)
- Leifsonia xyli subsp. xyli (strain CTCB07): dnaB (Q6ABX1)
- Lodderomyces elongisporus (strain ATCC 11503 / CBS 2605 / JCM 1781 / NBRC 1676 / NRRL YB-4239) (Yeast) (Saccharomyces elongisporus): CHL1 (A5DUW8)
- Mesocricetus auratus (Golden hamster): IGHMBP2 (Q60560)
- Methanocaldococcus jannaschii (strain ATCC 43067 / DSM 2661 / JAL-1 / JCM 10045 / NBRC 100440) (Methanococcus jannaschii): herA (Q58824), MJ1565 (Q58960), MJECL08 (Q60270), MJ0942 (Q58352)
- Meyerozyma guilliermondii (strain ATCC 6260 / CBS 566 / DSM 6381 / JCM 1539 / NBRC 10279 / NRRL Y-324) (Yeast) (Candida guilliermondii): CHL1 (A5DNW6)
- Mus musculus (Mouse): Ddx11 (Q6AXC6), Dna2 (Q6ZQJ5), Ercc2 (O08811), Brip1 (Q5SXJ3), Helb (Q6NVF4), Twnk (Q8CIW5), Pif1 (Q80SX8), Upf1 (Q9EPU0), Setx (A2AKX3), Ighmbp2 (P40694), Zgrf1 (Q0VGT4)
- Mycobacterium bovis (strain ATCC BAA-935 / AF2122/97): dinG (P64315), dnaB (P59966)
- Mycobacterium intracellulare: dnaB (Q9F5P4)
- Mycobacterium leprae (strain TN): dnaB (P46394)
- Mycobacterium tuberculosis (strain ATCC 25177 / H37Ra): dinG (A5U229)
- Mycobacterium tuberculosis (strain ATCC 25618 / H37Rv): dinG (P9WMR5), dnaB (P9WMR3), recD (P9WHJ1), recG (P9WMQ7)
- Mycobacterium tuberculosis (strain CDC 1551 / Oshkosh): dinG (P9WMR4), dnaB (P9WMR2), recD (P9WHJ0)
- Mycolicibacterium smegmatis (strain ATCC 700084 / mc(2)155) (Mycobacterium smegmatis): recD (A0QS28)
- Mycoplasmoides genitalium (strain ATCC 33530 / DSM 19775 / NCTC 10195 / G37) (Mycoplasma genitalium): dnaB (P47340), pcrA (P47486)
- Mycoplasmoides pneumoniae (strain ATCC 15531 / DSM 23978 / CIP 103766 / NBRC 14401 / NCTC 10119 / FH) (Mycoplasma pneumoniae): pcrAs (A0A0H3DK98)
- Mycoplasmoides pneumoniae (strain ATCC 29342 / M129 / Subtype 1) (Mycoplasma pneumoniae): dnaB (P75539), pcrAs (P75438), pcrA (P75437)
- Neurospora crassa (strain ATCC 24698 / 74-OR23-1A / CBS 708.71 / DSM 1257 / FGSC 987): chl1 (A7UXD4), prd-6 (Q9HEH1)
- Nostoc sp. (strain PCC 7120 / SAG 25.82 / UTEX 2576): dnaB (Q8YZA1)
- Pasteurella multocida (strain Pm70): dnaB (Q9CNL6)
- Photobacterium profundum (strain SS9): dinG (P29741)
- Plasmodium falciparum (isolate 3D7): PREX (Q8ILY1)
- Porphyra purpurea (Red seaweed) (Ulva purpurea): dnaB (P51333)
- Psychrobacter sp. (strain PRwf-1): pif1 (A5WFR0)
- Pyrococcus furiosus (strain ATCC 43587 / DSM 3638 / JCM 8422 / Vc1): herA (Q8U1P0)
- Pyropia yezoensis (Susabi-nori) (Porphyra yezoensis): dnaB (Q1XDF3)
- Rattus norvegicus (Rat): Dna2 (D3ZG52), Pif1 (Q1HG60), Ighmbp2 (Q9EQN5)
- Rhodothermus marinus (Rhodothermus obamensis): dnaB (O30477)
- Rickettsia bellii (strain RML369-C): dnaB (Q1RI04)
- Rickettsia conorii (strain ATCC VR-613 / Malish 7): dnaB (Q92HG8)
- Rickettsia felis (strain ATCC VR-1525 / URRWXCal2) (Rickettsia azadi): dnaB (Q4UL62)
- Rickettsia prowazekii (strain Madrid E): dnaB (Q9ZD08)
- Rickettsia typhi (strain ATCC VR-144 / Wilmington): dnaB (Q68WJ2)
- Saccharolobus islandicus (strain REY15A) (Sulfolobus islandicus): hel308 (F0NDL2)
- Saccharolobus solfataricus (strain ATCC 35092 / DSM 1617 / JCM 11322 / P2) (Sulfolobus solfataricus): herA (Q97WG8)
- Saccharomyces cerevisiae (strain ATCC 204508 / S288c) (Baker's yeast): CHL1 (P22516), DNA2 (P38859), HCS1 (P34243), PIF1 (P07271), RAD3 (P06839), NAM7 (P30771), RRM3 (P38766), SEN1 (Q00416)
- Saccharomyces cerevisiae (strain YJM789) (Baker's yeast): CHL1 (A6ZWN8), PIF1 (A6ZM04)
- Salmonella choleraesuis (strain SC-B67): dinG (Q57RD7)
- Salmonella paratyphi A (strain ATCC 9150 / SARB42): dinG (Q5PG19)
- Salmonella phage P22 (Bacteriophage P22): 12 (P03006)
- Salmonella typhi: dnaB (P0A1Q5)
- Salmonella typhimurium (strain LT2 / SGSC1412 / ATCC 700720): dinG (Q8ZQN7), dnaB (P0A1Q4)
- Scheffersomyces stipitis (strain ATCC 58785 / CBS 6054 / NBRC 10063 / NRRL Y-11545) (Yeast) (Pichia stipitis): CHL1 (A3LN13)
- Schizosaccharomyces pombe (strain 972 / ATCC 24843) (Fission yeast): chl1 (O14147), dna2 (Q9URU2), hcs1 (O94247), pfh1 (Q9UUA2), rad15 (P26659), upf1 (Q09820), sen1 (Q92355)
- Sclerotinia sclerotiorum (strain ATCC 18683 / 1980 / Ss-1) (White mold) (Whetzelinia sclerotiorum): CHL1 (A7ERG1)
- Shigella flexneri: dinG (Q83LU7), dnaB (P0ACB1)
- Sulfolobus acidocaldarius (strain ATCC 33909 / DSM 639 / JCM 8929 / NBRC 15157 / NCIMB 11770): herA (F2Z5Z6), xpd (Q4JC68)
- Sulfurisphaera tokodaii (strain DSM 16993 / JCM 10545 / NBRC 100140 / 7) (Sulfolobus tokodaii): hel308 (Q974S1), herA (Q96YR7)
- Synechocystis sp. (strain ATCC 27184 / PCC 6803 / Kazusa): dnaB (Q55418)
- Takifugu rubripes (Japanese pufferfish) (Fugu rubripes): rent1 (Q98TR3)
- Thermoplasma acidophilum (strain ATCC 25905 / DSM 1728 / JCM 9062 / NBRC 15155 / AMRC-C165): Ta0057 (Q9HM14)
- Treponema pallidum (strain DSM 117211 / Nichols): dnaB (O83097)
- Trieres chinensis (Marine centric diatom) (Odontella sinensis): dnaB (P49519)
- Trypanosoma brucei brucei (strain 927/4 GUTat10.1): PIF1 (Q384Y1), PIF2 (Q384Y0), PIF3 (Q383A1), PIF4 (Q381V6), PIF5 (Q580X6), PIF6 (Q38CE9), PIF7 (Q57YG0)
- Vanderwaltozyma polyspora (strain ATCC 22028 / DSM 70294 / BCRC 21397 / CBS 2163 / NBRC 10782 / NRRL Y-8283 / UCD 57-17) (Kluyveromyces polysporus): CHL1 (A7TTL0)
- Xenopus laevis (African clawed frog): dna2 (Q8QHA5), brip1.L (A0A8J1M587), pif1 (Q0R4F1)
- Xenopus tropicalis (Western clawed frog) (Silurana tropicalis): dna2 (F6QXW0)
- Yarrowia lipolytica (strain CLIB 122 / E 150) (Yeast) (Candida lipolytica): CHL1 (Q6CAX3)
